EC 4.1.2.19: rhamnulose-1-phosphate aldolase (BRENDA) (part 2 of 2)
Reaction: L-rhamnulose 1-phosphate = glycerone phosphate + (S)-lactaldehyde

Li, Z.; Wu, X.; Cai, L.; Duan, S.; Liu, J.; Yuan, P.; Nakanishi, H.; Gao, X.D. Enzymatic synthesis of rare sugars with L-rhamnulose-1-phosphate aldolase from Thermotoga maritima MSB8 (2015), Bioorg. Med. Chem. Lett., 25, 3980-3983 .
Organisms: Thermotoga maritima
Protein: R4NQF0
Natural substrates and products: L-Rhamnulose 1-phosphate <=> Glycerone phosphate + (S)-lactaldehyde
Substrates and products: 2 glycerone phosphate + 2 D-glyceraldehyde -> D-psicose 1-phosphate + D-sorbose 1-phosphate; 2 glycerone phosphate + 2 L-glyceraldehyde -> L-fructose 1-phosphate + L-tagatose 1-phosphate; DL-glycerol 3-phosphate + D-glyceraldehyde -> D-psicose + D-sorbose; DL-glycerol 3-phosphate + L-glyceraldehyde -> L-fructose + D-tagatose
Subunits: homotetramer (4 * 27000, SDS-PAGE); homotetramer (4 * 26750, calculated from amino acid sequence)
Temperature optimum: 50 °C
Temperature range: 30-70 °C (more than 50% activity between 30 and 70°C)
Cloning: expressed in Escherichia coli Rosetta (DE3) cells
Names used: RhaD; rhamnulose 1-phosphate aldolase; TM1072

Camps Bres, F.; Guerard-Hélaine, C.; Hélaine, V.; Fernandes, C.; Sanchez-Moreno, I.; Traikia, M.; Garcia-Junceda, E.; Lemaire, M. L-Rhamnulose-1-phosphate and L-fuculose-1-phosphate aldolase mediated multi-enzyme cascade systems for nitrocyclitol synthesis (2015), J. Mol. Catal. B, 114, 50-57 .
Organisms: Escherichia coli
Natural substrates and products: L-Rhamnulose 1-phosphate -> Glycerone phosphate + (S)-lactaldehyde
Substrates and products: (2R)-2,3-dihydroxy-4-nitrobutanal <=> (1R,2R,3S,4R,5S,6S)-1-hydroxymethyl-6-nitrocyclohexane-1,2,3,4,5-pentol + (1S,2R,3R,4R,5R,6R)-1-hydroxymethyl-6-nitrocyclohexane-1,2,3,4,5-pentol; (2S)-2,3-dihydroxy-4-nitrobutanal <=> (1R,2R,3S,4S,5S,6S)-1-hydroxymethyl-6-nitrocyclohexane-1,2,3,4,5-pentol + 1-hydroxymethyl-6-nitrocyclohexane-1,2,3,4,5-pentol; 3-hydroxy-4-nitrobutanal <=> (1R,2R,3S,5R,6S)-1-hydroxymethyl-6-nitrocyclohexane-1,2,3,5-tetraol + (1S,2R,3R,5S,6R)-1-hydroxymethyl-6-nitrocyclohexane-1,2,3,5-tetraol; 4-nitrobutanal -> (1R,2R,3S,6S)-1-hydroxymethyl-6-nitrocyclohexane-1,2,3-triol + (1S,2R,3R,6R)-1-hydroxymethyl-6-nitrocyclohexane-1,2,3-triol; dimethoxyacetaldehyde + glycerone phosphate -> (3R,4R)-3,4-dihydroxy-5,5-dimethoxy-2-oxopentyl phosphate
Cloning: expressed in Escherichia coli BL21(DE3) cells
Purification: Ni-NTA column chromatography
Names used: L-Rhamnulose-1-phosphate aldolase; RhuA

Lee, S.H.; Hong, S.H.; An, J.U.; Kim, K.R.; Kim, D.E.; Kang, L.W.; Oh, D.K. Structure-based prediction and identification of 4-epimerization activity of phosphate sugars in class II aldolases (2017), Sci. Rep., 7, 1934 .
Organisms: Escherichia coli
Protein: rhaD (P32169)
Natural substrates and products: L-Rhamnulose 1-phosphate -> Glycerone phosphate + (S)-lactaldehyde
Substrates and products: glycerone phosphate + D-glyceraldehyde -> D-psicose 1-phosphate; glycerone phosphate + D-glyceraldehyde -> D-sorbose 1-phosphate; glycerone phosphate + L-glyceraldehyde -> L-tagatose 1-phosphate; glycerone phosphate + L-glyceraldehyde -> L-fructose 1-phosphate
Names used: L-Rhamnulose-1-phosphate aldolase; RhaD